surface protein G
KEGG ortholog K14195
Symbol: sasG

Pathways:
* Staphylococcus aureus infection (map05150)

References:
* Roche FM et al. The Staphylococcus aureus surface protein SasG and its homologues promote bacterial adherence to human desquamated nasal epithelial cells. Microbiology 149:2759-67 (2003) doi:10.1099/mic.0.26412-0
